Data on one enzyme class from the literature (BRENDA) (part 2 of 4)
Reaction: Hg + NADP+ + H+ = Hg2+ + NADPH

Cofactors:
- each monomer contains a FAD and a redoxactive disulfide group close to the FAD isoalloxazine ring. MerA has an additional Cys/Cys redox site in the C-terminal part of its sequence; Cupriavidus metallidurans [Keirsse-Haquin 2018]
- the enzymes contains FAD, utilizes NADPH as an electron donor, and requires an excess of exogenous thiols for activity; uncultured prokaryote [Sayed 2014]
- FAD; Pseudomonas aeruginosa, uncultured prokaryote, Pseudomonas sp. SOK43, Pseudomonas sp. SOK44, Pseudomonas sp. SOK50, Pseudomonas sp. SOK52, Pseudomonas sp. SOK54, Pseudomonas sp. SOK59, Pseudomonas sp. SOK41, Pseudomonas sp. SOK33, Pseudomonas sp. SOK32, Sphingomonas sp. SOK19y, Sphingomonas sp. SOK19, Variovorax sp. SOK15, Sphingomonas sp. SOK5, Bacillus sp. SOK1b, Arthrobacter sp. 8D5s, Pseudomonas sp. SOK84, Pseudomonas sp. SOK80, Pseudomonas sp. SOK75, Pseudomonas sp. SOK73, Pseudomonas sp. SOK89, Pseudomonas sp. SOK85, Pseudomonas sp. SOK13, Pseudomonas sp. SOK70, Pseudomonas sp. SOK68, Pseudomonas sp. SOK65, Flavobacterium sp. SOK62 [Sandstroem 1987, Carlberg 1985, Sayed 2014, Hong 2014, Moller 2014]
- FAD (a flavin oxidoreductase); Pseudomonas putida, Pseudomonas entomophila, Enterobacter sp. B50C, Enterobacter sp. A25B, Pseudomonas sp. B50A, Pseudomonas sp. B50B, Pseudomonas sp. B50D [Giovanella 2016]
- FAD (a flavoprotein, spectral analysis of the binding structure and environment, overview); Cupriavidus metallidurans [Keirsse-Haquin 2018]
- FAD (activity is dependent upon); Penicillium sp. [Tezuka 1990]
- FAD (binding structure, overview); Pseudomonas aeruginosa [Lian 2014]
- FAD (contains FAD); Pseudomonas aeruginosa, Acidithiobacillus ferrooxidans, Yersinia enterolytica [Sahlman 1984, Sahlman 1983, Booth 1984, Blaghen 1993]
- FAD (flavoprotein); Pseudomonas aeruginosa [Fox 1982, Fox 1983]
- FAD (flavoprotein. The large flexibility of the FAD structure and environment in MerA is in agreement with proposed mechanisms involving C4a(flavin) adducts); Enterococcus faecalis [Keirsse-Haquin 2018]
- FAD (mediates the transfer of electrons betweenNADPH and Hg2+); Pseudomonas aeruginosa [Ledwidge 2010]
- FAD (one FAD bound to each MerA catalytic core monomer); Shigella flexneri [Johs 2011]
- FAD (the prosthetic group); Lysinibacillus sphaericus [Bafana 2017]
- FAD plasmid R100 NADPH dependent on plasmid R100 [Zeyaullah 2010]
- NAD+; Hydrogenobaculum sp. Y04AAS1, Hydrogenivirga sp. 128-5-R1-1 [Freedman 2012]
- NADH; Flavobacterium rigense, Hydrogenobaculum sp. Y04AAS1, Hydrogenivirga sp. 128-5-R1-1 [Gachhui 1997, Freedman 2012]
- NADH (NADPH stimulates more effectively than NADH); Streptomyces coelicolor [Nakahara 1985]
- NADH (nearly identical activity with NADPH or NADH); Mycobacterium scrofulaceum [Meissner 1984]
- NADH (slowly oxidized); Yersinia enterolytica [Blaghen 1983]
- NADH (some activation); Pseudomonas aeruginosa [Sandstroem 1987]
- NADH (strain 1326, NADPH stimulates more effectively than NADH); Streptomyces lividans [Nakahara 1985]
- NADH (very little activity); Penicillium sp. [Tezuka 1990]
- NADP+; Escherichia coli K-12, uncultured Gammaproteobacteria bacterium, Actinobacteria, uncultured beta proteobacterium, Hydrogenobaculum sp. Y04AAS1, Hydrogenivirga sp. 128-5-R1-1, Lysinibacillus sphaericus, uncultured prokaryote, Shigella flexneri [Schue 2008, Oregaard 2007, Freedman 2012, Bafana 2015, Sayed 2014, Johs 2011]
- NADPH; Flavobacterium rigense, Pseudomonas aeruginosa, Escherichia coli, Acidithiobacillus ferrooxidans, Pseudomonas stutzeri, Burkholderia cepacia, Bacillus sp. (in: Bacteria), Penicillium sp., Staphylococcus aureus, Priestia megaterium, Lysinibacillus sphaericus, Kocuria rosea, Micrococcus luteus, Bacillus licheniformis, Arthrobacter sp., Mycobacterium sp., Paenibacillus polymyxa, Rhodococcus sp., Citrobacter sp., Staphylococcus saprophyticus, Oerskovia sp., Streptomyces coelicolor, Streptococcus agalactiae, Streptomyces lividans, Streptomyces espinosus, Geobacillus stearothermophilus, Pseudomonas fluorescens, Pseudomonas sp., Acinetobacter calcoaceticus, Pseudomonas mendocina, Pseudomonas alcaligenes, Xanthomonas sp., Xanthomonas campestris, Aeromonas sp., Erwinia sp., Acinetobacter lwoffii, Pseudomonas putida, Yersinia enterolytica, Azotobacter chroococcum, Escherichia coli K-12, uncultured Gammaproteobacteria bacterium, Actinobacteria, uncultured beta proteobacterium, Serratia marcescens, Hydrogenobaculum sp. Y04AAS1, Hydrogenivirga sp. 128-5-R1-1, uncultured prokaryote, Shigella flexneri, Cupriavidus metallidurans, Pseudomonas sp. SOK43, Pseudomonas sp. SOK44, Pseudomonas sp. SOK50, Pseudomonas sp. SOK52, Pseudomonas sp. SOK54, Pseudomonas sp. SOK59, Pseudomonas sp. SOK41, Pseudomonas sp. SOK33, Pseudomonas sp. SOK32, Sphingomonas sp. SOK19y, Sphingomonas sp. SOK19, Variovorax sp. SOK15, Sphingomonas sp. SOK5, Bacillus sp. SOK1b, Arthrobacter sp. 8D5s, Pseudomonas sp. SOK84, Pseudomonas sp. SOK80, Pseudomonas sp. SOK75, Pseudomonas sp. SOK73, Pseudomonas sp. SOK89, Pseudomonas sp. SOK85, Pseudomonas sp. SOK13, Pseudomonas sp. SOK70, Pseudomonas sp. SOK68, Pseudomonas sp. SOK65, Flavobacterium sp. SOK62, Metallosphaera sedula, Pseudomonas entomophila, Enterobacter sp. B50C, Enterobacter sp. A25B, Pseudomonas sp. B50A, Pseudomonas sp. B50B, Pseudomonas sp. B50D [Gachhui 1997, Fox 1982, Rinderle 1983, Kusano 1990, Barkay 1990, Moore 1989, Tezuka 1990, Olson 1982, Sahlman 1984, Sahlman 1983, Bogdanova 1989, Sandstroem 1987, Miller 1986, Nakahara 1985, Booth 1984, Carlberg 1985, Bogdanova 1988, Fox 1983, Inoue 1989, Rennex 1994, Anspach 1994, Blaghen 1993, Ghosh 1999, Moore 1992, Engst 1999]
- NADPH; further papers [Chang 1999, Rennex 1993, Schue 2008, Oregaard 2007, Hong 2010, Ledwidge 2010, Haque 2010, Freedman 2012, Bafana 2015, Sayed 2014, Johs 2011, Lian 2014, Hong 2014, Keirsse-Haquin 2018, Moller 2014, Artz 2015, Giovanella 2016]
- NADPH (in presence of 1 mM cysteine only one equivalent of NADPH per FAD is required for full activation); Pseudomonas aeruginosa [Sandstroem 1987]
- NADPH (in the presence of an excess of NADPH, the final product of the reaction is probably an NADPH complex of two-electron-reduced enzyme, but below pH 6 the final spectrum becomes less intense suggesting a partial formation of four-electron-reduced enzyme); Pseudomonas aeruginosa [Sahlman 1986]
- NADPH (nearly identical activity with NADPH or NADH); Mycobacterium scrofulaceum [Meissner 1984]
- NADPH (optimal with a NADPH concentration near 0.05 mM); Yersinia enterolytica [Blaghen 1983]
- NADPH (preferred electron donor); Lysinibacillus sphaericus [Bafana 2017]
- NADPH (the first two steps of the reaction involve 1 mol NADPH per mol FAD, the third requires a second equivalent of NADPH); Pseudomonas aeruginosa [Sahlman 1984]

Metals and ions:
- 0.1 mM of Cr6+ and Fe3+ do not have significant effect on the enzyme activity; Lysinibacillus sphaericus [Bafana 2017]
- ions Sn2+, Ni2+ and Cd2+ neither inhibit nor stimulate the enzyme activity; Pseudomonas sp. B50A [Giovanella 2016]
- the mercuric reductase is functional in high salt and resistant to high concentrations of Hg2+; uncultured prokaryote [Sayed 2014]
- the organism is resistant to CdCl2, CoCl2, CrCl3, CuCl2, PbCl2, ZnSO4, and to 0.28 mM HgCl2; Pseudomonas putida [Zhang 2012]
- Mg2+ (required); Azotobacter chroococcum [Ghosh 1999]

Activators (+):
- 0.1 mM NADP+ stimulates the 2,4,6-trinitrobenzenesulfonate-dependent NADPH oxidation more than 10fold; Pseudomonas aeruginosa [Carlberg 1985]
- 2-meracptoethanol (activates at 0.5-1.0 mM); Lysinibacillus sphaericus [Bafana 2017]
- 2-mercaptoethanol (activates, optimal concentration is 3.3 mM); Penicillium sp. [Tezuka 1990]
- 2-mercaptoethanol (increases activity); Yersinia enterolytica [Blaghen 1983]
- 2-mercaptoethanol (optimal concentration: 2 mM); Azotobacter chroococcum [Ghosh 1999]
- 2-mercaptoethanol (required); Azotobacter chroococcum [Ghosh 1999]
- 2-mercaptoethanol (required for activity with merthiolate); Yersinia enterolytica [Blaghen 1993]
- 2-mercaptoethanol (thiol compound required, optimal concentration is 0.5 mM); Acidithiobacillus ferrooxidans [Olson 1982]
- cysteine (1 mM, 30 min preincubation, relative initial rate 121%); Pseudomonas aeruginosa [Sandstroem 1987]
- cysteine (30 mM, 30 min preincubation, relative initial rate 200%); Pseudomonas aeruginosa [Sandstroem 1987]
- cysteine (thiol compound required); Acidithiobacillus ferrooxidans [Olson 1982]
- dithiothreitol (thiol compound required); Acidithiobacillus ferrooxidans [Olson 1982]
- EDTA (1 mM, 30 min preincubation, relative initial rate 104%); Pseudomonas aeruginosa [Sandstroem 1987]
- EDTA (no effect); Pseudomonas aeruginosa [Sandstroem 1987]
- EDTA (required for maximal activity); Acidithiobacillus ferrooxidans [Olson 1982]
- NADP+ (100 microM, 30 min preincubation, relative initial rate 108%); Pseudomonas aeruginosa [Sandstroem 1987]
- NADP+ (strong stimulation of the reaction with 2,4,6-trinitrobenzenesulfonate and NADPH); Pseudomonas aeruginosa [Carlberg 1985]
- NADPH (100 microM, 30 min preincubation, relative initial rate 151%, 10 min preincubation with NADPH results in an increase of reactive thiol groups); Pseudomonas aeruginosa [Sandstroem 1987]
- thioglycolate (thiol compound required); Acidithiobacillus ferrooxidans [Olson 1982]
- thiol (exogenous thiols are required for catalytic reduction of Hg(II) to Hg2+, due to prevention or reversal of formation of an abortive complex of Hg(II) with the thiol/thiolate pair of two-electron reduced enzyme); Escherichia coli [Miller 1986]

Inhibitors (-):
- determination of the organism's minimum inhibitory concentration (MIC) for mercury, with mercury chloride and mercury acetate, overview; Enterobacter sp. A25B, Enterobacter sp. B50C, Pseudomonas entomophila, Pseudomonas putida, Pseudomonas sp. B50A, Pseudomonas sp. B50B, Pseudomonas sp. B50D [Giovanella 2016]
- no effective product inhibition by NADP+; Pseudomonas aeruginosa [Sandstroem 1987]
- no inhibition by 2,4,6-trinitrobenzenesulfonate; not inhibitory: 0.1 mM NADP+; not inhibitory: 100 microM 2,4,6-trinitrobenzenesulfonate; Pseudomonas aeruginosa [Carlberg 1985]
- the organism is highly resistant to the antibiotics ampicillin, kanamycin, chloramphenicol, and tetracycline; Pseudomonas putida [Zhang 2012]
- Ag+ (0.1 mM); Azotobacter chroococcum [Ghosh 1999]
- Ag+ (0.1 mM AgNO3, complete inhibition); Flavobacterium rigense [Gachhui 1997]
- Ag+ (AgNO3); Escherichia coli, Acidithiobacillus ferrooxidans [Rinderle 1983, Booth 1984]
- Ag2+; Yersinia enterolytica [Blaghen 1993]
- AuCl3; Escherichia coli [Rinderle 1983]
- Ba2+ (slightly inhibiting); Pseudomonas sp. B50A [Giovanella 2016]
- Bi3+ (0.1 mM Bi(NO3)3, 34% inhibition); Flavobacterium rigense [Gachhui 1997]
- Bi3+ (0.1 mM, 40% inhibition); Azotobacter chroococcum [Ghosh 1999]
- Ca2+; Pseudomonas sp. B50A [Giovanella 2016]
- Cd2+; Escherichia coli, Azotobacter chroococcum [Rinderle 1983, Ghosh 1999]
- Cd2+ (60% inhibition at 0.1 mM); Lysinibacillus sphaericus [Bafana 2017]
- Cd2+ (weak inhibition); Yersinia enterolytica [Blaghen 1993]
- Cl- (inhibitory above 0.1 M, complete inhibition at 1 M); Serratia marcescens [Schneider 2005]
- Co2+ (40% inhibition at 0.1 mM); Lysinibacillus sphaericus [Bafana 2017]
- CoCl2; Azotobacter chroococcum [Ghosh 1999]
- CoCl2 (0.1 mM CoCl2, 10% inhibition); Flavobacterium rigense [Gachhui 1997]
- CoCl2 (CoCl2); Acidithiobacillus ferrooxidans [Booth 1984]
- Cu+; Pseudomonas sp. B50A [Giovanella 2016]
- Cu2+; Yersinia enterolytica [Blaghen 1993]
- Cu2+ (0.1 mM, 40% inhibition); Flavobacterium rigense [Gachhui 1997]
- Cu2+ (0.1 mM, 44% inhibition); Azotobacter chroococcum [Ghosh 1999]
- Cu2+ (80% inhibition at 0.1 mM, mixed inhibition pattern); Lysinibacillus sphaericus [Bafana 2017]
- Cu2+ (CuCl2); Escherichia coli, Acidithiobacillus ferrooxidans [Rinderle 1983, Booth 1984]
- CuCl; Acidithiobacillus ferrooxidans [Booth 1984]
- FeCl3; Acidithiobacillus ferrooxidans [Booth 1984]
- Hg2+ (pronounced substrate inhibition); Serratia marcescens [Schneider 2005]
- Hg2+ (slight inhibition of the ATII-LCL enzyme); uncultured prokaryote [Sayed 2014]
- HgCl2 (activity is inhibited by an excess of HgCl2); Yersinia enterolytica, Azotobacter chroococcum [Blaghen 1993, Ghosh 1999]
- K+; Pseudomonas sp. B50A [Giovanella 2016]
- KCN (0.1 mM, 20% inhibition); Flavobacterium rigense [Gachhui 1997]
- Mg2+ (15% inhibition at 0.1 mM); Lysinibacillus sphaericus [Bafana 2017]
- Mn2+ (weak inhibition); Yersinia enterolytica [Blaghen 1993]
- NADPH (substrate inhibition of the reaction with 2,4,6-trinitrobenzenesulfonate and NADPH); Pseudomonas aeruginosa [Carlberg 1985]
- NaN3; Azotobacter chroococcum [Ghosh 1999]
- NaN3 (0.1 mM, 50% inhibition); Flavobacterium rigense [Gachhui 1997]
- NEM (0.1 mM, 50% inhibition); Flavobacterium rigense [Gachhui 1997]
- NEM (2 mM, 60% inhibition); Azotobacter chroococcum [Ghosh 1999]
- NH4+ (slightly inhibiting); Pseudomonas sp. B50A [Giovanella 2016]
- Ni2+; Yersinia enterolytica [Blaghen 1993]
- Ni2+ (0.1 mM, 62% inhibition); Azotobacter chroococcum [Ghosh 1999]
- Pb(NO3)2 (0.1 mM, 78% inhibition); Flavobacterium rigense [Gachhui 1997]
- Pb2+ (0.1 mM, 60% inhibition); Azotobacter chroococcum [Ghosh 1999]
- Zn2+ (0.1 mM, 40% inhibition); Flavobacterium rigense [Gachhui 1997]
- Zn2+ (0.1 mM, 60% inhibition); Azotobacter chroococcum [Ghosh 1999]
- Zn2+ (45% inhibition at 0.1 mM); Lysinibacillus sphaericus [Bafana 2017]

Ki:
- 0.016 mM for Ag2+; Yersinia enterolytica [Blaghen 1993]
- 0.0175 mM for Ni2+; Yersinia enterolytica [Blaghen 1993]
- 0.018 mM for Cu2+; Yersinia enterolytica [Blaghen 1993]

IC50:
- 0.27 mM for Hg2+ (pH 7.4, 37°C); uncultured prokaryote [Sayed 2014]

KM:
- Michaelis-Menten kinetics; Lysinibacillus sphaericus, Pseudomonas sp. B50A [Bafana 2017, Giovanella 2016]
- kinetics of wild-type and mutant enzymes, overview; uncultured prokaryote [Sayed 2014]
- steady-state kinetic analysis, overview, apparent second-order rate constant for Hg(II) transfer from MerB to NmerA; Serratia marcescens [Hong 2010]
- the Km-value for HgCl2 is dependent on the concentration of exogenous thiol compounds; Yersinia enterolytica [Blaghen 1993]
- 0.0004 mM for NADPH (25°C, pH 7.3); Pseudomonas aeruginosa [Sandstroem 1987]
- 0.0004 mM for NADPH (in presence of 1 mM cysteine); Pseudomonas aeruginosa [Sandstroem 1987]
- 0.0019 mM for Hg2+ (mutant enzyme Y605F); Escherichia coli [Rennex 1994]
- 0.0032 mM for Hg2+ (1 mM cysteine, 25°C, pH 7.3); Pseudomonas aeruginosa [Sandstroem 1987]
- 0.0032 mM for Hg2+ (in presence of 1 mM cysteine); Pseudomonas aeruginosa [Sandstroem 1987]
- 0.005 mM for Hg2+ (wild-type enzyme, aerobic conditions); Escherichia coli [Moore 1992]
- 0.0057 mM for Hg2+ (wild-type enzyme, anaerobic conditions); Escherichia coli [Moore 1992]
- 0.0088 mM for Hg; Penicillium sp. [Tezuka 1990]
- 0.0089 mM for Hg; Acidithiobacillus ferrooxidans [Booth 1984]
- 0.011 mM for Hg; Azotobacter chroococcum [Ghosh 1999]
- 0.012 mM for Hg; Pseudomonas aeruginosa [Fox 1982]
- 0.014 mM for Hg2+ (pH 7.2, 30°C, detailed kinetics); Serratia marcescens [Schneider 2005]
- 0.015 mM for Hg2+; Acidithiobacillus ferrooxidans [Olson 1982]
- 0.021 mM for Hg2+ (mutant enzyme C559A, anaerobic conditions); Escherichia coli [Moore 1992]
- 0.025 mM for Hg2+ (mutant enzyme C559A, aerobic conditions); Escherichia coli [Moore 1992]
- 0.03 mM for Hg2+; Bacillus sp. (in: Bacteria) [Rennex 1993]
- 0.032 mM for Hg2+ (pH 7.4, 25°C, recombinant enzyme); Lysinibacillus sphaericus [Bafana 2017]
- 0.035 mM for Hg2+ (recombinant catalytic core, presence of N-terminal sequence NmerA, 25°C, pH 7.3); Bacillus sp. (in: Bacteria) [Ledwidge 2005]
- 0.045 mM for Hg2+ (mutant enzyme C558A, aerobic conditions); Escherichia coli [Moore 1992]
- 0.052 mM for Hg2+ (mutant enzyme C558A, anaerobic conditions); Escherichia coli [Moore 1992]
- 0.15 mM for Hg2+ (pH 6.7, 70°C, recombinant enzyme); Metallosphaera sedula [Artz 2015]
- 0.2 mM for Hg (20 mM 2-mercaptoethanol); Yersinia enterolytica [Blaghen 1993]
- 0.297 mM for Hg2+ (full-length enzyme, 25°C, pH 7.3); Bacillus sp. (in: Bacteria) [Ledwidge 2005]
- 0.4 mM for Hg2+ (pH 6.7, 37°C, recombinant enzyme); Metallosphaera sedula [Artz 2015]
- 1.177 mM for Hg2+ (recombinant catalytic core, 25°C, pH 7.3); Bacillus sp. (in: Bacteria) [Ledwidge 2005]
- 75 mM for Hg2+; Klebsiella pneumoniae [Zeroual 2003]

kcat:
- 0.383 s-1 for Hg2+ (mutant enzyme C558A, anaerobic conditions); Escherichia coli [Moore 1992]
- 0.5 s-1 for Hg2+ (mutant enzyme C558A, aerobic conditions); Escherichia coli [Moore 1992]
- 0.5 s-1 for Hg2+ (mutant enzyme Y605F); Escherichia coli [Rennex 1994]
- 0.7 s-1 for Hg2+ (6°C, pH 7.3); Pseudomonas aeruginosa [Sahlman 1984]
- 12 s-1 for Hg2+; Bacillus sp. (in: Bacteria) [Rennex 1993]
- 12 s-1 for Hg2+ (recombinant catalytic core, presence of N-terminal sequence NmerA, 25°C, pH 7.3); Bacillus sp. (in: Bacteria) [Ledwidge 2005]
- 12.4 s-1 for HgCl2; Acidithiobacillus ferrooxidans [Booth 1984]
- 13.5 s-1 for Hg2+ (wild-type enzyme, aerobic conditions); Escherichia coli [Moore 1992]
- 17.7 s-1 for Hg2+ (pH 7.4, 25°C, recombinant enzyme); Lysinibacillus sphaericus [Bafana 2017]
- 4.85 s-1 for Hg2+ (mutant enzyme C559A, anaerobic conditions); Escherichia coli [Moore 1992]
- 7 s-1 for Hg2+ (recombinant catalytic core, 25°C, pH 7.3); Bacillus sp. (in: Bacteria) [Ledwidge 2005]
- 7.43 s-1 for Hg2+ (wild-type enzyme, aerobic conditions); Escherichia coli [Moore 1992]
- 7.63 s-1 for Hg2+ (mutant enzyme C559A, aerobic conditions); Escherichia coli [Moore 1992]
- 9 s-1 for Hg2+ (full-length enzyme, 25°C, pH 7.3); Bacillus sp. (in: Bacteria) [Ledwidge 2005]

kcat/KM:
- 553 mM-1 s-1 for Hg2+ (pH 7.4, 25°C, recombinant enzyme); Lysinibacillus sphaericus [Bafana 2017]

Specific activity:
- 0.13 µmol/min/mg (cell extract, mercury-dependent oxidation of NADPH, pH 7.4, 25°C); Lysinibacillus sphaericus [Bafana 2015]
- 1.9 µmol/min/mg (NADPH oxidation-linked Hg2+ reduction specific activity, purified recombinant His-tagged enzyme, pH 6.7, 37°C); Metallosphaera sedula [Artz 2015]
- 12.8 µmol/min/mg; Acidithiobacillus ferrooxidans [Booth 1984]
- 18.32 µmol/min/mg; Azotobacter chroococcum [Ghosh 1999]
- 2.08 µmol/min/mg; Yersinia enterolytica [Blaghen 1993]
- 3.1 µmol/min/mg (NADPH oxidation-linked Hg2+ reduction specific activity, purified recombinant His-tagged enzyme, pH 6.7, 70°C); Metallosphaera sedula [Artz 2015]
- 6 µmol/min/mg; Pseudomonas aeruginosa [Fox 1982]
- 6.8 µmol/min/mg; Flavobacterium rigense [Gachhui 1997]
- 9 µmol/min/mg; Klebsiella pneumoniae [Zeroual 2003]

Function:
- comparison of structural changes upon metal binding in normally appended metal binding proteins: NmerA with and without Hg2+ , PDB entry 2KT3 and 2KT2, respectively; Pseudomonas aeruginosa [Ledwidge 2010]
- full-length MerA homodimer structure and transfer of Hg(II) from the solvent into the catalytic sites of the MerA core, overview. Enzyme structure-function analysis by molecular dynamics, coarse-grained simulations, small-angle neutron scattering, neutron spin-echo spectroscopy, and dynamic light scattering; Pseudomonas aeruginosa [Hong 2014]
- many MerA proteins possess metallochaperone-like N-terminal domains (NmerA) that can transfer Hg2+ to the catalytic core domain (Core) for reduction to Hg0. These domains are tethered to the homodimeric core by an about 30-residue linkers that are susceptible to proteolysis, interactions of NmerA and the Core in the full-length protein, structure homology modelling amd structure-function analysis, detailed overview. Binding of Hg2+ to MerA does not alter its hydrodynamic volume; Shigella flexneri [Johs 2011]
- molecular mechanism of the Hg transfer is analyzed by quantum mechanical/molecular mechanical (QM/MM) calculations. The transfer is nearly thermoneutral and passes through a stable tricoordinated intermediate that is marginally less stable than the two end states. For the overall process, Hg2+ is always paired with at least two thiolates and thus is present at both the C-terminal and catalytic binding sites as a neutral complex. Prior to Hg2+ transfer, C141 is negatively charged. As Hg2+ is transferred into the catalytic site, a proton is transferred from C136 to C559' while C558' becomes negatively charged, resulting in the net transfer of a negative charge over a distance of about 7.5 A. Thus, the transport of this soft divalent cation is made energetically feasible by pairing a competition between multiple Cys thiols and/or thiolates for Hg2+ with a competition between the Hg2+ and protons for the thiolates. Reaction mechansim, formation of a tri-coordinated intermediate state, INT-III, detailed overview; Pseudomonas aeruginosa [Lian 2014]
- strain R1-1 is resistant to concentration of over 0.01 mM Hg2+, transforms Hg(II) to Hg(0) during cellular growth, and possesses Hg-dependent NAD(P)H oxidation activities in crude cell extracts that are optimal at temperatures corresponding with the strains' optimal growth temperature of 70°C; Hydrogenivirga sp. 128-5-R1-1 [Freedman 2012]
- the active site is formed by the interaction of the central domain of a subunit with another C-terminal domain. The central domain, described as a pyridine nucleotide oxidoreductase disulfide group, is where catalysis and the transfer of two electrons from NADPH to Hg(II) via FAD, occurs; Pseudomonas putida, Pseudomonas entomophila, Enterobacter sp. B50C, Enterobacter sp. A25B, Pseudomonas sp. B50A, Pseudomonas sp. B50B, Pseudomonas sp. B50D [Giovanella 2016]
- the resonance Raman (RR) spectra of various functional forms of MerA are indicative of a modulation of both ring II distortion and H-bonding states of the N5 site and ring III. The Cd(II) binding to the EH2-NADP(H) complexes, biomimetic intermediates in the reaction of Hg(II) reduction, provokes important spectral changes. They are interpreted in terms of flattening of the isoalloxazine ring and large decreases in H-bonding at the N5 site and ring III. The large flexibility of the FAD structure and environment in MerA is in agreement with proposed mechanisms involving C4a(flavin) adducts; Cupriavidus metallidurans [Keirsse-Haquin 2018]
- the two acidic residues immediately adjacent to the NmerA metal-binding motif in the ATII-LCL protein have a direct effect on both the halophilicity and catalytic efficiency of the enzyme. Presumably, by increasing the efficiency of delivery of Hg2 ions to the catalytic core for reduction, they also help the host to cope with the high concentrations of mercury present in its hypersaline environment; uncultured prokaryote [Sayed 2014]
- evolution (MerA is part of the disulfide oxidoreductase (DSOR) family, are ancient enzymes that have arisen in high temperature environments after the great oxidation event about 2.4 billion years ago); Metallosphaera sedula [Artz 2015]
- evolution (organomercurials are converted to less toxic Hg(0) in the cytosol by the sequential action of organomercurial lyase MerB and mercuric ion reductase MerA, requiring transfer of Hg(II) from MerB to MerA, with transfer to the metallochaperone-like NmerA domain as the kinetically favored pathway in this coevolved system, overview. Hg(II) removal from MerB by the N-terminal domain, NmerA, and catalytic core C-terminal cysteine pairs of its coevolved MerA and by GSH, the major competing cellular thiol in gamma-proteobacteria. The reaction with a 10fold excess of NmerA over HgMerB removes about 92% of Hg(II), while similar extents of reaction require more than 1000fold excess of GSH); Serratia marcescens [Hong 2010]
- MerA is an inducible NADPH-dependent and flavin containing disulfide oxidoreductase enzyme. MerA-encoding plasmid R100-containing Escherichia coli strains are involved in environmental inorganic mercury detoxification plasmid R100 [Zeyaullah 2010]
- physiological function (MerA catalyzes the bioconversion of toxic Hg2+ to the least toxic elemental Hg0); Escherichia coli [Haque 2010]
- physiological function (organomercurials are converted to less toxic Hg(0) in the cytosol by the sequential action of organomercurial lyase MerB and mercuric ion reductase MerA, requiring transfer of Hg(II) from MerB to MerA, with transfer to the metallochaperone-like NmerA domain as the kinetically favored pathway in this coevolved system, overview. Hg(II) removal from MerB by the N-terminal domain, NmerA, and catalytic core C-terminal cysteine pairs of its coevolved MerA and by GSH, the major competing cellular thiol in gamma-proteobacteria. The reaction with a 10fold excess of NmerA over HgMerB removes about 92% of Hg(II), while similar extents of reaction require more than 1000fold excess of GSH. NmerA reacts more completely than GSH with HgMerB); Serratia marcescens [Hong 2010]
- physiological function (the enzyme catalyzes the reduction and detoxification of toxic mercuric ion, it reduces the Hg(II) ion to the less toxic elemental mercury (Hg(0)) using NADPH as a source of reducing power); Cupriavidus metallidurans [Keirsse-Haquin 2018]
- physiological function (the mercuric reductase is functional in high salt, stable at high temperatures, resistant to high concentrations of Hg2, and efficiently detoxifies Hg2 in vivo. Mercuric ion reductase catalyzes the reduction of Hg2+ to Hg0, which is volatile and can be disposed of nonenzymatically); uncultured prokaryote [Sayed 2014]

Enzyme: EC 1.16.1.1: mercury(II) reductase.

References:
[Gachhui 1997] Gachhui, R.; Chaudhuri, J.; Ray, S.; Pahan, K.; Mandal, A. Studies on mercury-detoxicating enzymes from a broad-spectrum mercury-resistant strain of Flavobacterium rigense (1997), Folia Microbiol. (Praha), 42, 337-343.
[Fox 1982] Fox, B.; Walsh, C.T. Mercuric reductase. Purification and characterization of a transposon-encoded flavoprotein containing an oxidation-reduction-active disulfide (1982), J. Biol. Chem., 257, 2498-2503.
[Rinderle 1983] Rinderle, S.J.; Booth, J.E.; Williams, J.W. Mercuric reductase from R-plasmid NR1: characterization and mechanistic study (1983), Biochemistry, 22, 869-876.
[Kusano 1990] Kusano, T.; Ji, G.; Inoue, C.; Silver, S. Constitutive synthesis of a transport function encoded by the Thiobacillus ferrooxidans merC gene cloned in Escherichia coli (1990), J. Bacteriol., 172, 2688-2692.
[Barkay 1990] Barkay, T.; Gillman, M.; Liebert, C. Genes encoding mercuric reductases from selected gram-negative aquatic bacteria have a low degree of homology with merA of transposon Tn501 (1990), Appl. Environ. Microbiol., 56, 1695-1701.
[Moore 1989] Moore, M.J.; Distefano, M.D.; Walsh, C.T.; Schiering, N.; Pai, E.F. Purification, crystallization, and preliminary x-ray diffraction studies of the flavoenzyme mercuric ion reductase from Bacillus sp. strain RC607 (1989), J. Biol. Chem., 264, 14386-14388.
[Tezuka 1990] Tezuka, T.; Someya, J. Purification and some properties of mercuric reductase from the organomercury-resistant Penicillium sp. MR-2 strain (1990), Agric. Biol. Chem., 54, 1551-1552.
[Olson 1982] Olson, G.J.; Porter, F.D.; Rubinstein, J.; Silver, S. Mercuric reductase enzyme from a mercury-volatilizing strain of Thiobacillus ferrooxidans (1982), J. Bacteriol., 151, 1230-1236.
[Sahlman 1984] Sahlman, L.; Lambeir, A.M.; Lindskog, S.; Dunford, H.B. The reaction between NADPH and mercuric reductase from Pseudomonas aeruginosa (1984), J. Biol. Chem., 259, 12403-12408.
[Sahlman 1983] Sahlman, L.; Lindskog, S. A stopped-flow study of the reaction between mercuric reductase and NADPH (1983), Biochem. Biophys. Res. Commun., 117, 231-237.
[Bogdanova 1989] Bogdanova, E.S.; Mindlin, S.Z. Two structural types of mercury reductases and possible ways of their evolution (1989), FEBS Lett., 247, 333-336.
[Sandstroem 1987] Sandstroem, A.; Lindskog, S. Activation of mercuric reductase by the substrate NADPH (1987), Eur. J. Biochem., 164, 243-249.
[Miller 1986] Miller, S.M.; Ballou, D.P.; Massey, V.; Williams, C.H.; Walsh, C.T. Two-electron reduced mercuric reductase binds Hg(II) to the active site dithiol but does not catalyze Hg(II) reduction (1986), J. Biol. Chem., 261, 8081-8084.
[Nakahara 1985] Nakahara, H.; Schottel, J.L.; Yamada, T.; Miyakawa, Y.; Asakawa, M.; Harville, J.; Silver, S. Mercuric reductase enzymes from Streptomyces species and group B Streptococcus (1985), J. Gen. Microbiol., 131, 1053-1059.
[Booth 1984] Booth, J.E.; Williams, J.W. The isolation of a mercuric ion-reducing flavoprotein from Thiobacillus ferrooxidans (1984), J. Gen. Microbiol., 130, 725-730.
[Meissner 1984] Meissner, P.S.; Falkinham, J.O. Plasmid-encoded mercuric reductase in Mycobacterium scrofulaceum (1984), J. Bacteriol., 157, 669-672.
[Blaghen 1983] Blaghen, M.; Lett, M.C.; Vidon, D.J.M. Mercuric reductase activity in a mercury-resistant strain of Yersinia enterolytica (1983), FEMS Microbiol. Lett., 19, 93-96.
[Carlberg 1985] Carlberg, I.C.; Sahlman, L.; Mannervik, B. The effect of 2,4,6-trinitrobenzenesulfonate on mercuric reductase, glutathione reductase and lipoamide dehydrogenase (1985), FEBS Lett., 180, 102-106.
[Bogdanova 1988] Bogdanova, E.S.; Mindlin, S.Z.; Kalyaeva, E.S.; Nikiforov, V.G. The diversity of mercury reductases among mercury-resistant bacteria (1988), FEBS Lett., 234, 280-282.
[Fox 1983] Fox, B.S.; Walsh, C.T. Mercuric reductase: homology to glutathione reductase and lipoamide dehydrogenase. Iodoacetamide alkylation and sequence of the active site peptide (1983), Biochemistry, 22, 4082-4088.
[Sahlman 1986] Sahlman, L.; Lambeir, A.M.; Lindskog, S. Rapid-scan stopped-flow studies of the pH dependence of the reaction between mercuric reductase and NADPH (1986), Eur. J. Biochem., 156, 479-488.
[Inoue 1989] Inoue, C.; Sugawara, K.; Shiratori, T.; Kusano, T.; Kitagawa, Y. Nucleotide sequence of the Thiobacillus ferrooxidans chromosomal gene encoding mercuric reductase (1989), Gene, 84, 47-54.
[Rennex 1994] Rennex, D.; Pickett, M.; Bradley, M. In vivo and in vitro effects of mutagenesis of active site tyrosine residues of mercuric reductase (1994), FEBS Lett., 355, 220-222.
[Anspach 1994] Anspach, F.B.; Hueckel, M.; Brunke, M.; Schuette, H.; Deckwer, W.D. Immobilization of mercuric reductase from a Pseudomonas putida strain on different activated carriers (1994), Appl. Biochem. Biotechnol., 44, 135-150.
[Blaghen 1993] Blaghen, M.; Vidon, D.J.M.; El Kebbaj, M.S. Purification and properties of mercuric reductase from Yersinia enterocolitica 138A14 (1993), Can. J. Microbiol., 39, 193-200.
[Ghosh 1999] Ghosh, S.; Sadhukhan, P.C.; Chaudhuri, J.; Ghosh, D.K.; Mandal, A. Purification and properties of mercuric reductase from Azotobacter chroococcum (1999), J. Appl. Microbiol., 86, 7-12.
[Moore 1992] Moore, M.J.; Miller, S.M.; Walsh, C.T. C-Terminal cysteines of Tn501 mercuric ion reductase (1992), Biochemistry, 31, 1677-1685.
[Engst 1999] Engst, S.; Miller, S.M. Alternative Routes for Entry of HgX2 into the Active Site of Mercuric Ion Reductase Depend on the Nature of the X Ligands (1999), Biochemistry, 38, 3519-3529.
[Chang 1999] Chang, J.S.; Hwang, Y.P.; Fong, Y.M.; Lin, P.J. Detoxification of mercury by immobilized mercuric reductase (1999), J. Chem. Technol. Biotechnol., 74, 965-973.
[Rennex 1993] Rennex, D.; Cummings, R.T.; Pickett, M.; Walsh, C.T.; Bradley, M. Role of tyrosine residues in Hg(II) detoxification by mercuric reductase from Bacillus sp. strain RC607 (1993), Biochemistry, 32, 7475-7478.
[Zeroual 2003] Zeroual, Y.; Moutaouakkil, A.; Dzairi, F.Z.; Talbi, M.; Chung, P.U.; Lee, K.; Blaghen, M. Purification and characterization of cytosolic mercuric reductase from Klebsiella pneumoniae (2003), Ann. Microbiol., 53, 149-160.
[Ledwidge 2005] Ledwidge, R.; Patel, B.; Dong, A.; Fiedler, D.; Falkowski, M.; Zelikova, J.; Summers, A.O.; Pai, E.F.; Miller, S.M. NmerA, the metal binding domain of mercuric ion reductase, removes Hg2+ from proteins, delivers it to the catalytic core, and protects cells under glutathione-depleted conditions (2005), Biochemistry, 44, 11402-11416.
[Schneider 2005] Schneider, M.; Deckwer, W. Kinetics of mercury reduction by Serratia marcescens mercuric reductase expressed by Pseudomonas putida strains (2005), Eng. Life Sci., 5, 415-424.
[Schue 2008] Schue, M.; Glendinning, K.J.; Hobman, J.L.; Brown, N.L. Evidence for direct interactions between the mercuric ion transporter (MerT) and mercuric reductase (MerA) from the Tn501 mer operon (2008), Biometals, 21, 107-116.
[Oregaard 2007] Oregaard, G.; S?rensen, S.J. High diversity of bacterial mercuric reductase genes from surface and sub-surface floodplain soil (Oak Ridge, USA) (2007), ISME J., 1, 453-467.
[Zeyaullah 2010] Zeyaullah, M.; Haque, S.; Nabi, G.; Nand, K.; Ali, A. Molecular cloning and expression of bacterial mercuric reductase gene (2010), Afr. J. Biotechnol., 9, 3714-3718.
[Hong 2010] Hong, B.; Nauss, R.; Harwood, I.M.; Miller, S.M. Direct measurement of mercury(II) removal from organomercurial lyase (MerB) by tryptophan fluorescence: NmerA domain of coevolved gamma-proteobacterial mercuric ion reductase (MerA) is more efficient than MerA catalytic core or glutathione (2010), Biochemistry, 49, 8187-8196.
[Ledwidge 2010] Ledwidge, R.; Hong, B.; Doetsch, V.; Miller, S.M. NmerA of Tn501 mercuric ion reductase: structural modulation of the pKa values of the metal binding cysteine thiols (2010), Biochemistry, 49, 8988-8998.
[Haque 2010] Haque, S.; Zeyaullah, M.; Nabi, G.; Srivastava, P.S.; Ali, A. Transgenic tobacco plant expressing environmental E. coli merA gene for enhanced volatilization of ionic mercury (2010), J. Microbiol. Biotechnol., 20, 917-924.
[Freedman 2012] Freedman, Z.; Zhu, C.; Barkay, T. Mercury resistance and mercuric reductase activities and expression among chemotrophic thermophilic Aquificae (2012), Appl. Environ. Microbiol., 78, 6568-6575.
[Zhang 2012] Zhang, W.; Chen, L.; Liu, D. Characterization of a marine-isolated mercury-resistant Pseudomonas putida strain SP1 and its potential application in marine mercury reduction (2012), Appl. Microbiol. Biotechnol., 93, 1305-1314.
[Bafana 2015] Bafana, A.; Chakrabarti, T.; Krishnamurthi, K. Mercuric reductase activity of multiple heavy metal-resistant Lysinibacillus sphaericus G1 (2015), J. Basic Microbiol., 55, 285-992.
[Sayed 2014] Sayed, A.; Ghazy, M.A.; Ferreira, A.J.; Setubal, J.C.; Chambergo, F.S.; Ouf, A.; Adel, M.; Dawe, A.S.; Archer, J.A.; Bajic, V.B.; Siam, R.; El-Dorry, H. A novel mercuric reductase from the unique deep brine environment of Atlantis II in the Red Sea (2014), J. Biol. Chem., 289, 1675-1687.
[Johs 2011] Johs, A.; Harwood, I.M.; Parks, J.M.; Nauss, R.E.; Smith, J.C.; Liang, L.; Miller, S.M. Structural characterization of intramolecular Hg2+ transfer between flexibly linked domains of mercuric ion reductase (2011), J. Mol. Biol., 413, 639-656.
[Lian 2014] Lian, P.; Guo, H.B.; Riccardi, D.; Dong, A.; Parks, J.M.; Xu, Q.; Pai, E.F.; Miller, S.M.; Wei, D.Q.; Smith, J.C.; Guo, H. X-ray structure of a Hg2+ complex of mercuric reductase (MerA) and quantum mechanical/molecular mechanical study of Hg2+ transfer between the C-terminal and buried catalytic site cysteine pairs (2014), Biochemistry, 53, 7211-7222 .
[Bafana 2017] Bafana, A.; Khan, F.; Suguna, K. Structural and functional characterization of mercuric reductase from Lysinibacillus sphaericus strain G1 (2017), Biometals, 30, 809-819 .
[Hong 2014] Hong, L.; Sharp, M.A.; Poblete, S.; Biehl, R.; Zamponi, M.; Szekely, N.; Appavou, M.S.; Winkler, R.G.; Nauss, R.E.; Johs, A.; Parks, J.M.; Yi, Z.; Cheng, X.; Liang, L.; Ohl, M.; Miller, S.M.; Richter, D.; Gompper, G.; Smith, J.C. Structure and dynamics of a compact state of a multidomain protein, the mercuric ion reductase (2014), Biophys. J., 107, 393-400 .
[Keirsse-Haquin 2018] Keirsse-Haquin, J.; Picaud, T.; Bordes, L.; de Gracia, A.G.; Desbois, A. Modulation of the flavin-protein interactions in NADH peroxidase and mercuric ion reductase a resonance Raman study (2018), Eur. Biophys. J., 47, 205-223 .
[Moller 2014] Moller, A.K.; Barkay, T.; Hansen, M.; Norman, A.; Hansen, L.; Soslas, S.; rensen, S.; Boyd, E.; Kroer, N. Mercuric reductase genes (merA) and mercury resistance plasmids in high arctic snow, freshwater and sea-ice brine (2014), FEMS Microbiol. Ecol., 87, 52-63 .
[Artz 2015] Artz, J.H.; White, S.N.; Zadvornyy, O.A.; Fugate, C.J.; Hicks, D.; Gauss, G.H.; Posewitz, M.C.; Boyd, E.S.; Peters, J.W. Biochemical and structural properties of a thermostable mercuric ion reductase from Metallosphaera sedula (2015), Front. Bioeng. Biotechnol., 3, 97 .
[Giovanella 2016] Giovanella, P.; Cabral, L.; Bento, F.M.; Gianello, C.; Camargo, F.A. Mercury (II) removal by resistant bacterial isolates and mercuric (II) reductase activity in a new strain of Pseudomonas sp. B50A (2016), New Biotechnol., 33, 216-223 .